Pathway figure: Biosynthetic pathway of psilocybin
Paper: De Novo Biosynthesis of Antidepressant Psilocybin in Escherichia coli
. Zhangrao Huang, et al. Microb Biotechnol. 2025 Apr;18(4). PMC11966237, F1

Caption: The biosynthetic pathway of psilocybin. PsiD, tryptophan decarboxylase; PsiH, cytochrome P450 monooxygenase; PsiK, phosphate kinase; PsiM, N‐methyltransferase; SAH, S‐Adenosylhomocysteine; SAM, S‐adenosyl‐L‐methionine
